gamma-Linolenic Acid
Paracyclopina nana, Comparative Toxicogenomics Database, MeSH D017965

Effects on cell and tissue processes:
- [2,2',4,4'-tetrabromodiphenyl ether affects unsaturated fatty acid biosynthetic process] which affects the abundance of gamma-Linolenic Acid, in Body Regions (PMID 27825063)
